Caption: Interplay between TFEB and various molecular pathways in neurodegenerative disease. TFEB binding to CLEAR sites can be outcompeted by apoE4, a protein encoded by the Alzheimer’s disease risk factor APOE ε4 allele. TFEB mRNA levels can be decreased by miR-128, a microRNA that is upregulated in Alzheimer’s disease. Loss of functional presenilin in familial Alzheimer’s disease leads to increased phosphorylation of TFEB by mTORC1 and subsequent cytosolic sequestration by 14–3-3 proteins. Increased TFEB sequestration can also result from increased Akt/mTORC1 pathway activity downstream of iron accumulation. α-synuclein and polyQ-expanded androgen receptor (AR) also can sequester TFEB and decrease its action. Active TFEB promotes various lysosome-based clearance pathways that can counteract pathogenic storage of undegraded molecules in lysosomal storage disorders and proteinopathies.
Paper: Lysosome biogenesis in health and disease. Lakshya Bajaj, et al. J Neurochem. ;148(5):573-589. PMC6368902, F3
Pathway figure: Interplay between TFEB and various molecular pathways in neurodegenerative disease
